Relations of Homo sapiens GUCY2GP in Comparative Toxicogenomics Database, through Pathway Commons

GUCY2GP is affected by aflatoxin B1 [PMID 27153756]; benzo[a]pyrene [PMID 27901495]; bisphenol A [PMID 31601247].